glycine betaine biosynthesis IV (from glycine)

Source: MetaCyc pathway diagram

Identifier: P541-PWY

Processes:
1. gly + SAM => H+ + SAH + sarcosine
   catalysed by: glycine/sarcosine/N,N-dimethylglycine methyltransferase; sarcosine-dimethylglycine methyltransferase [multifunctional] (inhibited by chloride, acetate, N,N-dimethylglycine, SAH); glycine-sarcosine methyltransferase; GSMT (inhibited by SAH, p-chloromercuribenzoate)
2. SAM + sarcosine => SAH + N,N-dimethylglycine + H+
   catalysed by: sarcosine-dimethylglycine methyltransferase [multifunctional]; sarcosine-dimethylglycine methyltransferase [multifunctional] (inhibited by N,N-dimethylglycine, SAH, acetate); GSMT (inhibited by SAH, p-chloromercuribenzoate); glycine/sarcosine/N,N-dimethylglycine methyltransferase
3. N,N-dimethylglycine + SAM => SAH + glycine betaine + H+
   catalysed by: sarcosine-dimethylglycine methyltransferase [multifunctional]; glycine/sarcosine/N,N-dimethylglycine methyltransferase; dimethylglycine-betaine methyltransferase (inhibited by n-butylate, potassium chloride, SAH)
